sinapate ester biosynthesis

Organisms with evidence: Arabidopsis thaliana, Brassica napus
Source: MetaCyc

Reactions in order:
1. 1-O-sinapoyl-β-D-glucose + choline => O-sinapoylcholine + D-glucopyranose (EC 2.3.1.91; 2.3.1.91-RXN)
   enzyme: sinapoylglucose:choline O-sinapoyltransferase, gene not recorded
   enzyme: sinapoylglucose:choline O-sinapoyltransferase, gene not recorded; inhibited by phenylmethanesulfonyl fluoride
   enzyme: sinapoylglucose:choline O-sinapoyltransferase, gene not recorded; inhibited by Hg2+, 4-vinylpyridine, phenylmethanesulfonyl fluoride, Cu2+
   enzyme: sinapoylglucose:choline O-sinapoyltransferase [Arabidopsis thaliana], encoded by SNG2
   enzyme: sinapoylglucose:choline O-sinapoyltransferase [Brassica napus], encoded by BnSCT
   follows step 3
2. H2O + O-sinapoylcholine => H+ + choline + sinapate (EC 3.1.1.49; SINAPINE-ESTERASE-RXN)
   enzyme: sinapine esterase, gene not recorded; activated by acetylcholine; inhibited by choline
3. UDP-α-D-glucose + sinapate => 1-O-sinapoyl-β-D-glucose + UDP (EC 2.4.1.120; SINAPATE-1-GLUCOSYLTRANSFERASE-RXN)
   enzyme: sinapate-1-glucosyltransferase, gene not recorded; inhibited by p-hydroxymercuribenzoate
   enzyme: sinapate-1-glucosyltransferase, gene not recorded; inhibited by p-chloromercuribenzoate
   enzyme: sinapate-1-glucosyltransferase, gene not recorded
   enzyme: sinapate-1-glucosyltransferase [Brassica napus], encoded by SGT1
   enzyme: sinapate-1-glucosyltransferase [Arabidopsis thaliana], encoded by UGT84A2
4. (S)-malate + 1-O-sinapoyl-β-D-glucose => sinapoyl-(S)-malate + D-glucopyranose (EC 2.3.1.92; 2.3.1.92-RXN)
   enzyme: sinapoylglucose:malate O-sinapoyltransferase, gene not recorded
   enzyme: sinapoylglucose:malate O-sinapoyltransferase [Arabidopsis thaliana], encoded by SNG1; located in vacuole
5. 2 1-O-sinapoyl-β-D-glucose => 1,2-di-O-sinapoyl-β-D-glucose + D-glucopyranose (EC 2.3.1.103; 2.3.1.103-RXN)
   enzyme: sinapoylglucose:sinapoylglucose O-sinapoyltransferase [Arabidopsis thaliana], encoded by AT2G22980 (At2g22980), AT2G23010 (At2g23010)
   enzyme: sinapoylglucose:sinapoylglucose O-sinapoyltransferase, gene not recorded; inhibited by L-dithiothreitol, 2-mercaptoethanol
   follows step 3

Genes (7): SNG2, BnSCT, SGT1, UGT84A2, SNG1, AT2G22980, AT2G23010

Identifier: PWY-3301
Pathway class: Cinnamate Biosynthesis
Linked pathways: sinapate -> ferulate and sinapate biosynthesis -> free phenylpropanoid acid biosynthesis
Expected taxonomic range: Brassicaceae
